Gemin4 (MGI:MGI:2449313)
GO-CAM causal activity model. Organism: Mus musculus.

Annotated activities:
- Gemin4 has ribonucleoprotein complex binding [GO_REF:0000008]
Other statements:
- Gemin4 (located in Cajal body) [GO_REF:0000008]
- Gemin4 (located in nucleolus) [GO_REF:0000008]